MNXR172343: meprin A

Reaction: Ser-Pro-Phe-Arg + Arg-Pro-Pro-Gly-Phe = Arg-Pro-Pro-Gly-Phe-Ser-Pro-Phe-Arg + H2O
Not balanced or not checked.
Compounds:
- Ser-Pro-Phe-Arg (MNXM1099783; sabiorkM:30286)
- Arg-Pro-Pro-Gly-Phe (MNXM1099803; sabiorkM:30310)
- Arg-Pro-Pro-Gly-Phe-Ser-Pro-Phe-Arg (MNXM1099804; sabiorkM:30311)
- H2O (WATER; mnx:WATER), H2O, charge 0, SMILES [H]O[H]
EC numbers: 3.4.24.18 (meprin A)

The same reaction in each source database:
- SABIO-RK 14484: H2O + Arg-Pro-Pro-Gly-Phe-Ser-Pro-Phe-Arg = Ser-Pro-Phe-Arg + Arg-Pro-Pro-Gly-Phe
